MNXR108292: calcidiol,adrenodoxin:oxygen oxidoreductase (1-hydroxylating)

Reaction: an oxidized adrenodoxin + calcitriol + H2O = calcidiol + O2 + 2 a reduced  adrenodoxin
Not balanced or not checked.
Compounds:
- an oxidized adrenodoxin (MNXM1195; metacycM:Oxidized-adrenal-ferredoxins), Fe2S2*8, charge 2, SMILES [*][*][Fe+3]1([*][*])[S-2][Fe+3]([*][*])([*][*])[S-2]1
- calcitriol (MNXM1370932; chebi:17823), C27H44O3, charge 0, SMILES C=C1/C(=C\C=C2/CCC[C@]3(C)[C@@H]([C@H](C)CCCC(C)(C)O)CC[C@@H]23)C[C@@H](O)C[C@@H]1O
- H2O (WATER; mnx:WATER), H2O, charge 0, SMILES [H]O[H]
- calcidiol (MNXM1371240; chebi:17933), C27H44O2, charge 0, SMILES C=C1CC[C@H](O)C/C1=C/C=C1\CCC[C@]2(C)[C@@H]([C@H](C)CCCC(C)(C)O)CC[C@@H]12
- O2 (MNXM735438; chebi:15379), O2, charge 0, SMILES O=O
- a reduced  adrenodoxin (MNXM804; metacycM:Reduced-adrenal-ferredoxins), Fe2S2*8, charge 1, SMILES [*][*][Fe+2]1([*][*])[S-2][Fe+3]([*][*])([*][*])[S-2]1
EC numbers: 1.14.15.18 (calcidiol 1-monooxygenase)

The same reaction in each source database:
- KEGG R03610 (calcidiol,adrenodoxin:oxygen oxidoreductase (1-hydroxylating)): Calcidiol + 2 Reduced adrenal ferredoxin + 2 H+ + Oxygen <=> Calcitriol + Oxidized adrenal ferredoxin + H2O
